A drug

## Properties
- Formula: C23H23N3O5
- Exact mass: 421.1638
- Mol weight: 421.44

## Efficacy
- Antineoplastic, Topoisomerase I inhibitor

## Targets
- TOP1

## Metabolism
- Transporter: ABCB1, ABCG2, ABCC4

## Class
- Antineoplastic
- DG01529  Topoisomerase inhibitor
- DG01526  Topoisomerase I inhibitor
- Transporter substrate
- DG01665  ABCB1 substrate
- DG02920  ABCC4 substrate
- DG01913  ABCG2 substrate

This drug is Topotecan (BAN).
KEGG drug D08618
Also called: Hycamtin (TN)

## Classification
- Anatomical Therapeutic Chemical (ATC) classification > L ANTINEOPLASTIC AND IMMUNOMODULATING AGENTS > L01 ANTINEOPLASTIC AGENTS > L01C PLANT ALKALOIDS AND OTHER NATURAL PRODUCTS > L01CE Topoisomerase 1 (TOP1) inhibitors > L01CE01 Topotecan
- Drug groups > Antineoplastic > DG01529  Topoisomerase inhibitor > DG01526  Topoisomerase I inhibitor > DG00725  Topotecan
- Drug groups > Transporter substrate > DG01665  ABCB1 substrate > DG00725  Topotecan
- Drug groups > Transporter substrate > DG02920  ABCC4 substrate > DG00725  Topotecan
- Drug groups > Transporter substrate > DG01913  ABCG2 substrate > DG00725  Topotecan
- Target-based classification of drugs > Enzymes > Isomerases (EC5) > DNA topoisomerase > TOP1
- New drug approvals in Europe [br08329.html] > European public assessment reports (EPAR) authorised medicine
- Drug metabolizing enzymes and transporters [br08309.html] > Drug transporters

## Comment
- Camptothecin derivative
- Same as: C11158
- ATC code: L01CE01
- Chemical structure group: DG00725
- Product (DG00725): D02168<JP/US>

## Cross-references
- CAS: 123948-87-8
- PubChem: 96025302
- PDB-CCD: TTC[PDBj]
- LigandBox: D08618
- NIKKAJI: J362.027A
